Participants:
- a medium-chain fatty acyl-CoA [medium-chain fatty acyl-CoA(4−)]: CHEBI:90546; formula C22H31N7O17P3SR, charge -4; SMILES *C(=O)SCCNC(=O)CCNC(=O)[C@H](O)C(C)(C)COP(=O)([O-])OP(=O)([O-])OC[C@H]1O[C@@H](n2cnc3c(N)ncnc32)[C@H](O)[C@@H]1OP(=O)([O-])[O-]
- acetyl-CoA [acetyl-CoA(4−)]: CHEBI:57288; formula C23H34N7O17P3S, charge -4; SMILES CC(=O)SCCNC(=O)CCNC(=O)[C@H](O)C(C)(C)COP(=O)([O-])OP(=O)([O-])OC[C@H]1O[C@@H](n2cnc3c(N)ncnc32)[C@H](O)[C@@H]1OP(=O)([O-])[O-]
- a medium-chain 3-oxoacyl-CoA [medium-chain 3-oxoacyl-CoA(4−)]: CHEBI:229604; formula C24H33N7O18P3SR, charge -4; SMILES *C(=O)CC(=O)SCCNC(=O)CCNC(=O)[C@H](O)C(C)(C)COP(=O)([O-])OP(=O)([O-])OC[C@H]1O[C@@H](n2cnc3c(N)ncnc32)[C@H](O)[C@@H]1OP(=O)([O-])[O-]
- CoA [coenzyme A(4−)]: CHEBI:57287; formula C21H32N7O16P3S, charge -4; SMILES CC(C)(COP(=O)([O-])OP(=O)([O-])OC[C@H]1O[C@@H](n2cnc3c(N)ncnc32)[C@H](O)[C@@H]1OP(=O)([O-])[O-])[C@@H](O)C(=O)NCCC(=O)NCCS
Reaction SMILES (left to right): *C(=O)SCCNC(=O)CCNC(=O)[C@H](O)C(C)(C)COP(=O)([O-])OP(=O)([O-])OC[C@H]1O[C@@H](N2C=NC3=C2N=CN=C3N)[C@H](O)[C@@H]1OP(=O)([O-])[O-].CC(=O)SCCNC(=O)CCNC(=O)[C@H](O)C(C)(C)COP(=O)([O-])OP(=O)([O-])OC[C@H]1O[C@@H](N2C=NC3=C2N=CN=C3N)[C@H](O)[C@@H]1OP(=O)([O-])[O-]>>*C(=O)CC(=O)SCCNC(=O)CCNC(=O)[C@H](O)C(C)(C)COP(=O)([O-])OP(=O)([O-])OC[C@H]1O[C@@H](N2C=NC3=C2N=CN=C3N)[C@H](O)[C@@H]1OP(=O)([O-])[O-].CC(C)(COP(=O)([O-])OP(=O)([O-])OC[C@H]1O[C@@H](N2C=NC3=C2N=CN=C3N)[C@H](O)[C@@H]1OP(=O)([O-])[O-])[C@@H](O)C(=O)NCCC(=O)NCCS
Status: approved, chemically balanced.

Enzymes curated in Swiss-Prot (17 proteins, 8 organisms):
- Homo sapiens (Human): ACAA1, 3-ketoacyl-CoA thiolase, peroxisomal (P09110; physiological direction right-to-left; by similarity); SCP2, Sterol carrier protein 2 (P22307; physiological direction right-to-left; by similarity); HADHB, Trifunctional enzyme subunit beta, mitochondrial (P55084; physiological direction right-to-left; experimental; PMID:8163672)
- Rattus norvegicus (Rat): Acaa1b, 3-ketoacyl-CoA thiolase B, peroxisomal (P07871; physiological direction right-to-left; by similarity); Scp2, Sterol carrier protein 2 (P11915; physiological direction right-to-left; experimental; PMID:9325339); Acaa1a, 3-ketoacyl-CoA thiolase A, peroxisomal (P21775; physiological direction right-to-left; experimental; PMID:9325339); Hadhb, Trifunctional enzyme subunit beta, mitochondrial (Q60587; physiological direction right-to-left; by similarity)
- Bos taurus (Bovine): HADHB, Trifunctional enzyme subunit beta, mitochondrial (O46629; physiological direction right-to-left; by similarity); SCP2, Sterol carrier protein 2 (P07857; physiological direction right-to-left; by similarity)
- Gallus gallus (Chicken): SCP2, Sterol carrier protein 2 (Q07598; physiological direction right-to-left; by similarity)
- Macaca fascicularis (Crab-eating macaque) (Cynomolgus monkey): HADHB, Trifunctional enzyme subunit beta, mitochondrial (Q8HXX4; physiological direction right-to-left; by similarity)
- Mus musculus (Mouse): Scp2, Sterol carrier protein 2 (P32020; physiological direction right-to-left; by similarity); Acaa1b, 3-ketoacyl-CoA thiolase B, peroxisomal (Q8VCH0; physiological direction right-to-left; by similarity); Acaa1a, 3-ketoacyl-CoA thiolase A, peroxisomal (Q921H8; physiological direction right-to-left; by similarity); Hadhb, Trifunctional enzyme subunit beta, mitochondrial (Q99JY0; physiological direction right-to-left; by similarity)
- Oryctolagus cuniculus (Rabbit): SCP2, Sterol carrier protein 2 (O62742; physiological direction right-to-left; by similarity)
- Pan troglodytes (Chimpanzee): HADHB, Trifunctional enzyme subunit beta, mitochondrial (Q5R1W7; physiological direction right-to-left; by similarity)

These participants make up RHEA:78903: a medium-chain fatty acyl-CoA + acetyl-CoA = a medium-chain 3-oxoacyl-CoA + CoA
Gene Ontology function: GO:0003988 acetyl-CoA C-acyltransferase activity
Specific form of: an acyl-CoA + acetyl-CoA = a 3-oxoacyl-CoA + CoA (RHEA:21564)
General form of 8 reaction(s):
- octanoyl-CoA + acetyl-CoA = 3-oxodecanoyl-CoA + CoA (RHEA:31087)
- butanoyl-CoA + acetyl-CoA = 3-oxohexanoyl-CoA + CoA (RHEA:31111)
- decanoyl-CoA + acetyl-CoA = 3-oxododecanoyl-CoA + CoA (RHEA:31183)
- hexanoyl-CoA + acetyl-CoA = 3-oxooctanoyl-CoA + CoA (RHEA:31203)
- 3-oxo-(5Z)-dodecenoyl-CoA + CoA = (3Z)-decenoyl-CoA + acetyl-CoA (RHEA:83007)
- 3-oxo-(6Z)-dodecenoyl-CoA + CoA = (4Z)-decenoyl-CoA(4-) + acetyl-CoA (RHEA:84459)
- 3-oxo-(6Z,9Z)-dodecadienoyl-CoA + CoA = (4Z,7Z)-decadienoyl-CoA + acetyl-CoA (RHEA:84707)
- 3-oxo-(7Z)-decenoyl-CoA + CoA = (5Z)-octenoyl-CoA + acetyl-CoA (RHEA:84711)
